Thiamine diphosphate biosynthesis in Klebsiella pneumoniae subsp. pneumoniae (strain ATCC 700721 / MGH 78578)

Class: Cofactor biosynthesis

Member: Phosphomethylpyrimidine synthase, gene thiC (KPN78578_43110), UniProt A6TGQ1, EC 4.1.99.17
  5-amino-1-(5-phospho-beta-D-ribosyl)imidazole + S-adenosyl-L-methionine = 4-amino-2-methyl-5-(phosphooxymethyl)pyrimidine + CO + 5'-deoxyadenosine + formate + L-methionine + 3 H(+) [RHEA:24840]
  Cofactors: [4Fe-4S] cluster
  Evidence for the pathway: by sequence model
Member: Thiazole synthase, gene thiG (KPN78578_43070), UniProt A6TGP7, EC 2.8.1.10
  [ThiS sulfur-carrier protein]-C-terminal-Gly-aminoethanethioate + 2-iminoacetate + 1-deoxy-D-xylulose 5-phosphate = [ThiS sulfur-carrier protein]-C-terminal Gly-Gly + 2-[(2R,5Z)-2-carboxy-4-methylthiazol-5(2H)-ylidene]ethyl phosphate + 2 H2O + H(+) [RHEA:26297]
  Location: Cytoplasm
  Evidence for the pathway: by sequence model
Member: tRNA sulfurtransferase, gene thiI (KPN78578_03660), UniProt A6T5F6, EC 2.8.1.4
  [ThiI sulfur-carrier protein]-S-sulfanyl-L-cysteine + a uridine in tRNA + 2 reduced [2Fe-2S]-[ferredoxin] + ATP + H(+) = [ThiI sulfur-carrier protein]-L-cysteine + a 4-thiouridine in tRNA + 2 oxidized [2Fe-2S]-[ferredoxin] + AMP + diphosphate [RHEA:24176]
  [ThiS sulfur-carrier protein]-C-terminal Gly-Gly-AMP + S-sulfanyl-L-cysteinyl-[cysteine desulfurase] + AH2 = [ThiS sulfur-carrier protein]-C-terminal-Gly-aminoethanethioate + L-cysteinyl-[cysteine desulfurase] + A + AMP + 2 H(+) [RHEA:43340]
  Location: Cytoplasm
  Evidence for the pathway: by sequence model

Sub-pathway: 4-methyl-5-(2-phosphoethyl)-thiazole from 5-(2-hydroxyethyl)-4-methylthiazole
Step 1 of 1: Hydroxyethylthiazole kinase, gene thiM (KPN78578_25080), UniProt A6TBJ8, EC 2.7.1.50
  5-(2-hydroxyethyl)-4-methylthiazole + ATP = 4-methyl-5-(2-phosphooxyethyl)-thiazole + ADP + H(+) [RHEA:24212]
  Cofactors: Mg(2+)
  Evidence for the pathway: by sequence model

Sub-pathway: thiamine phosphate from 4-amino-2-methyl-5-diphosphomethylpyrimidine and 4-methyl-5-(2-phosphoethyl)-thiazole
Step 1 of 1: Thiamine-phosphate synthase, gene thiE (KPN78578_43100), UniProt A6TGQ0, EC 2.5.1.3
  2-[(2R,5Z)-2-carboxy-4-methylthiazol-5(2H)-ylidene]ethyl phosphate + 4-amino-2-methyl-5-(diphosphooxymethyl)pyrimidine + 2 H(+) = thiamine phosphate + CO2 + diphosphate [RHEA:47844]
  2-(2-carboxy-4-methylthiazol-5-yl)ethyl phosphate + 4-amino-2-methyl-5-(diphosphooxymethyl)pyrimidine + 2 H(+) = thiamine phosphate + CO2 + diphosphate [RHEA:47848]
  4-methyl-5-(2-phosphooxyethyl)-thiazole + 4-amino-2-methyl-5-(diphosphooxymethyl)pyrimidine + H(+) = thiamine phosphate + diphosphate [RHEA:22328]
  Cofactors: Mg(2+)
  Evidence for the pathway: by sequence model
